Text mining of the figure suggests these Homo sapiens genes: MTOR, HMGB1, CALR, APC, CD4, UVRAG, MIR637, ATG12, ATG5, WDFY3, ATG10, ATG7, PARP1, CTSB

Caption: Autophagy-mediated other forms of RCD. A Autophagy-mediated ICD. ICD inducers initiate the autophagy-dependent secretion of DAMPs (ATP, HMGB1, and CALR) and the release of antigens by cancer cells. DAMPs induce the maturation and activation of APCs and the antigens are subsequently engulfed by APCs where they can be processed via the autophagic machinery for loading onto MHC-I or MHC-II. Then, MHC-I or MHC-II is presented to CD4+ or CD8+ T cells, respectively, after which activated T cells induce ICD in cancer cells. B Autophagy-mediated NETosis. The PI3K/AKT/mTOR signaling pathway activates Wdfy3-dependent selective autophagy, which mediates NETosis, but the essential protein has not yet been confirmed. C Autophagy-mediated pyroptosis. miR-637 and miR-34a-5p are involved in the activation of autophagy, which leads to LMP and subsequent CTSB leakage, causing NLRP3 inflammasome activation, GSDMD cleavage and ultimately pyroptosis. The abovementioned mechanism is shared in different cell or animal models. D Autophagy-mediated entosis. The PI3K complex consists of Beclin1, UVRAG, and VPS34, and activates the downstream autophagy conjugation system, which mediates the recruitment of LC3 into the single-membrane entotic vacuole. Then, the cells are internalized into neighboring host cells via the entotic vacuole and fuses with lysosomes, thus causing internalized cell entosis. E Autophagy-mediated parthanatos. When treating HT1080 cells with oxidative stress, the autophagy cargo receptor p62 translocates into the nucleus and forms disulfide-linked conjugates (DLCs). The DLCs further accumulates into p62-based aggresome-like induced structures (ALISs), which hyperactivate PARP1, and activated PARP1 directly binds to AIFM1, leading to its translocation from the mitochondria to the nucleus. Finally, AIFM1 induces parthanatos in the nucleus. This figure created in BioRender. Huang, X. (2025) https://BioRender.com/c37a934
Paper: The inducible role of autophagy in cell death: emerging evidence and future perspectives. Xiangliang Huang, et al. Cell Commun Signal. 2025;23(NA). PMC11948861, F4
Pathway figure: Autophagy-mediated other forms of RCD
